Pathway: LPS lipid A biosynthesis
Organism: Chlorobaculum tepidum (strain ATCC 49652 / DSM 12025 / NBRC 103806 / TLS) (Chlorobium tepidum)

Class: Bacterial outer membrane biogenesis

Member: UDP-3-O-acylglucosamine N-acyltransferase, gene lpxD (CT1360), UniProt Q8KCQ3, EC 2.3.1.191
  a UDP-3-O-[(3R)-3-hydroxyacyl]-alpha-D-glucosamine + a (3R)-hydroxyacyl-[ACP] = a UDP-2-N,3-O-bis[(3R)-3-hydroxyacyl]-alpha-D-glucosamine + holo-[ACP] + H(+) [RHEA:53836]
  Evidence for the pathway: by sequence model
